Signaling via by cytokines and growth factors and its negative regulation by SOCS proteins
SOCS proteins in development and disease. Monique C Trengove, et al. Am J Clin Exp Immunol. 2013;2(1):1-29. PMC3714205, Figure 2

Signaling via by cytokines and growth factors and its negative regulation by SOCS proteins. Cytokines (A) or growth factors (B) bind to their respective cell surface receptors, Cytokine receptors (CytoRs) and Receptor tyrosine kinases (RTKs), leading to receptor dimerization. For CytoRs this leads to activation of associated intracellular JAKs, which phosphorylate tyrosine residues on the receptor complex, creating docking site for STATs. These are then phosphorylated, enabling dimerization with other STATs, followed by translocation to the nucleus, where they act as transcription factors to induce expression of target genes that mediate a range of biological processes. These targets include SOCS genes capable of regulating receptor signaling, creating a negative feedback loop. RTKs possess intrinsic tyrosine kinase activity and may by-pass JAK and/or STAT activation. Individual SOCS proteins negatively regulate signaling by several mechanisms: degradation of receptors or associated proteins via the proteasomal pathway; inhibition of JAK tyrosine activity; competition for receptor phosphotyrosine residues thereby blocking other signaling molecules; prevention of nuclear translocation of key signaling molecules.

Automatic matches of the figure's words to Homo sapiens gene names (unchecked): CYTOR, SOCS3, SOCS1, SOCS4, SOCS5, SOCS2, SOCS7
